MNXR169625: alcohol dehydrogenase (azurin)

Reaction: 2 oxidized [azurin] (MNXM1090233) + a primary alcohol (MNXM730353) = 2 reduced [azurin] (MNXM1090234) + an aldehyde (MNXM277)
Not balanced or not checked.
EC numbers: 1.1.9.1 (alcohol dehydrogenase (azurin))

The same reaction in each source database:
- Rhea 51148: 2 oxidized [azurin] + a primary alcohol = 2 reduced [azurin] + an aldehyde + 2 H(+)
